An enzyme class
Reactions measured:
- erythro-3-Hydroxy-L-aspartate <-> NH3 + Oxaloacetate
- alpha-Amino acid <-> NH3 + 2-Oxo acid

EC 4.3.1.20, erythro-3-hydroxy-L-aspartate ammonia-lyase (SABIO-RK enzyme)
Other names: erythro-3-hydroxy-L-aspartate ammonia-lyase (oxaloacetate-forming); erythro-beta-hydroxyaspartate dehydratase; erythro-3-hydroxyaspartate dehydratase; erythro-3-hydroxy-Ls-aspartate hydro-lyase (deaminating); erythro-3-hydroxy-Ls-aspartate ammonia-lyase
Class: Lyases > Carbon-nitrogen lyases > Ammonia-lyases